Reaction: H2O + 4-Hydroxybenzoate + Acceptor <-> O2 + 4-Hydroxybenzaldehyde + Reduced acceptor (SABIO-RK)